Serlopitant (USAN)
KEGG drug D09378

[Properties]
* Formula: C29H28F7NO2
* Exact mass: 555.2008
* Mol weight: 555.53

[Efficacy]
* Antipruritic, Neurokinin NK1 antagonist

[Targets]
* TACR1 (NK1R)

[Pathways of the targets]
* Neuroactive ligand-receptor interaction (hsa04080)

[Classification]
* Target-based classification of drugs > G Protein-coupled receptors > Rhodopsin family > Tachykinin > TACR1 (NK1R)

[Comment]
* Treatment of overactive bladder

[Cross-references]
* CAS: 860642-69-9
* PubChem: 96026058
* LigandBox: D09378
